A mathematical model (Mus musculus)

Compartments: Environment (size 1) GO:0043245; Organism (size 1) FMA:20394

Species
- iron_in_Plasma: symbol s1; simple molecule; in Organism; initial 100; BTO:0000131; CHEBI:24875; KEGG C00023
- iron_in_Bone Marrow: symbol s2; simple molecule; in Organism; initial 0; BTO:0000141; CHEBI:24875; KEGG C00023
- iron_in_RBC: symbol s3; simple molecule; in Organism; initial 0; BTO:0000424; CHEBI:24875; KEGG C00023
- iron_in_Spleen: symbol s4; simple molecule; in Organism; initial 0; BTO:0001281; CHEBI:24875; KEGG C00023
- iron_in_Liver: symbol s5; simple molecule; in Organism; initial 0; BTO:0000759; CHEBI:24875; KEGG C00023
- iron_in_Muscle: symbol s6; simple molecule; in Organism; initial 0; BTO:0001103; CHEBI:24875; KEGG C00023
- iron_in_Duodenum: symbol s7; simple molecule; in Organism; initial 0; BTO:0000365; CHEBI:24875; KEGG C00023
- iron_in_Integument: symbol s8; simple molecule; in Organism; initial 0; BTO:0000634; CHEBI:24875; KEGG C00023
- iron_in_Intestine: symbol s9; simple molecule; in Organism; initial 0; BTO:0000648; CHEBI:24875; KEGG C00023
- iron_ions_Outside: symbol s10; simple molecule; in Environment; initial 0; GO:0043245; CHEBI:24875; KEGG C00023; CHEBI:18248
- iron_in_Heart: symbol s11; simple molecule; in Organism; initial 0; BTO:0000562; CHEBI:24875; KEGG C00023
- iron_in_Lungs: symbol s12; simple molecule; in Organism; initial 0; BTO:0000763; CHEBI:24875; KEGG C00023
- iron_in_Kidneys: symbol s13; simple molecule; in Organism; initial 0; BTO:0000671; CHEBI:24875; KEGG C00023
- iron_in_Testes: symbol s14; simple molecule; in Organism; initial 0; BTO:0001363; CHEBI:24875; KEGG C00023
- iron_in_Stomach: symbol s15; simple molecule; in Organism; initial 0; BTO:0001307; CHEBI:24875; KEGG C00023
- iron_in_Fat: symbol s16; simple molecule; in Organism; initial 0; BTO:0001487; CHEBI:24875; KEGG C00023
- iron_in_Brain: symbol s17; simple molecule; in Organism; initial 0; BTO:0000142; CHEBI:24875; KEGG C00023

Reactions
1. re1: iron_in_Plasma => iron_in_Bone Marrow
   rate = s1 * k1
   with k1 (1kp_bon) = 12.6703
   GO:0006826
2. re2: iron_in_Bone Marrow => iron_in_RBC
   rate = s2 * k1
   with k1 (27kbon_rbc) = 1.06715
   GO:0006826
3. re3: iron_in_RBC => iron_in_Spleen
   rate = s3 * k1
   with k1 (29krbc_spl) = 0.0611129
   GO:0006826
4. re4: iron_in_Spleen => iron_in_Plasma
   rate = s4 * k1
   with k1 (23kspl_p) = 7.27707
   GO:0006826
5. re5: iron_in_Bone Marrow => iron_in_Spleen
   rate = s2 * k1
   with k1 (28kbon_spl) = 0.100528
   GO:0006826
6. re6: iron_in_Plasma => iron_in_Liver
   rate = s1 * k1
   with k1 (4kp_liv) = 2.61323
   GO:0006826
7. re7: iron_in_Liver => iron_in_Plasma
   rate = s5 * k1
   with k1 (15kliv_p) = 0.137764
   GO:0006826
8. re8: iron_in_Plasma => iron_in_Muscle
   rate = s1 * k1
   with k1 (8kp_mus) = 1.49333
   GO:0006826
9. re9: iron_in_Muscle => iron_in_Plasma
   rate = s6 * k1
   with k1 (18kmus_p) = 0.154447
   GO:0006826
10. re10: iron_in_Plasma => iron_in_Duodenum
   rate = s1 * k1
   with k1 (10kp_duo) = 0.0429004
   GO:0006826
11. re11: iron_in_Plasma => iron_in_Intestine
   rate = s1 * k1
   with k1 (3kp_int) = 0.899045
   GO:0006826
12. re12: iron_in_Plasma => iron_in_Integument
   rate = s1 * k1
   with k1 (6kp_intg) = 1.14413
   GO:0006826
13. re14: iron_in_Intestine => iron_ions_Outside
   rate = s9 * k1
   with k1 (25kint_out) = 0.35549
   GO:0006826
14. re15: iron_in_Integument => iron_ions_Outside
   rate = s8 * k1
   with k1 (24_kintg_out) = 0.0437594
   GO:0006826
15. re16: iron_in_Plasma => iron_in_Heart
   rate = s1 * k1
   with k1 (12kp_hea) = 0.134371
   GO:0006826
16. re17: iron_in_Heart => iron_in_Plasma
   rate = s11 * k1
   with k1 (21khea_p) = 0.0766836
   GO:0006826
17. re18: iron_in_Plasma => iron_in_Lungs
   rate = s1 * k1
   with k1 (9kp_lun) = 0.304695
   GO:0006826
18. re19: iron_in_Lungs => iron_in_Plasma
   rate = s12 * k1
   with k1 (19klung_p) = 0.19212
   GO:0006826
19. re22: iron_in_Plasma => iron_in_Kidneys
   rate = s1 * k1
   with k1 (2kp_kid) = 0.445547
   GO:0006826
20. re23: iron_in_Kidneys => iron_in_Plasma
   rate = s13 * k1
   with k1 (14kkid_p) = 0.201361
   GO:0006826
21. re24: iron_in_Plasma => iron_in_Testes
   rate = s1 * k1
   with k1 (13kp_tes) = 0.0545709
   GO:0006826
22. re25: iron_in_Testes => iron_in_Plasma
   rate = s14 * k1
   with k1 (22ktes_p) = 0.0932278
   GO:0006826
23. re26: iron_in_Plasma => iron_in_Stomach
   rate = s1 * k1
   with k1 (5kp_sto) = 0.121371
   GO:0006826
24. re28: iron_in_Plasma => iron_in_Fat
   rate = s1 * k1
   with k1 (7kp_fat) = 0.0447476
   GO:0006826
25. re29: iron_in_Fat => iron_in_Plasma
   rate = s16 * k1
   with k1 (17kfat_p) = 0.125874
   GO:0006826
26. re30: iron_in_Plasma => iron_in_Brain
   rate = s1 * k1
   with k1 (11kp_bra) = 0.0317425
   GO:0006826
27. re31: iron_in_Brain => iron_in_Plasma
   rate = s17 * k1
   with k1 (20kbra_p) = 0.0609426
   GO:0006826
28. re32: iron_in_Duodenum => iron_in_Plasma
   rate = k1 * s7
   with k1 (26kduo_p) = 0.42
   GO:0006826
29. re33: iron_in_Stomach => iron_ions_Outside
   rate = k1 * s15
   with k1 (16ksto_out) = 0.37
   GO:0006826

This is Tiago2010_FeMetabolism_FeAdequate (BioModels BIOMD0000000260).

Organism: Mus musculus
Publication: PMID 20704761
Annotated as: GO:0006826, GO:0060586, GO:0034756

This a model from the article:
Systems analysis of iron metabolism: the network of iron pools and fluxes
Tiago JS Lopes, Tatyana Luganskaja, Maja Vujic-Spasic, Matthias W Hentze, Martina U Muckenthaler, K laus Schumann and Jens G Reich BMC Systems Biology2010, Aug 13;4(1):112. 20704761,
Abstract:
Background
Every cell of the mammalian organism needs iron in numerous oxido-reductive processes as well as fo r transport and storage of oxygen. The versatility of ionic iron makes it a toxic entity which can catalyze the production of radicals that damage vital membranous and macromolecular assemblies in t he cell. The mammalian organism maintains therefore a complex regulatory network of iron uptake, ex cretion and intra-body distribution. Intracellular regulation in different cell types is intertwine d with a global hormonal signaling structure. Iron deficiency as well as excess of iron are frequen t and serious human disorders. They can affect every cell, but also the organism as a whole.
Results
Here, we present a kinematic model of the dynamic system of iron pools and fluxes. It is based on f errokinetic data and chemical measurements in C57BL6 wild-type mice maintained on iron-deficient, i ron-adequate, or iron-loaded diet. The tracer iron levels in major tissues and organs (16 compartme nt) were followed for 28 days. The evaluation resulted in a whole-body model of fractional clearanc e rates. The analysis permits calculation of absolute flux rates in the steady-state, of iron distr ibution into different organs, of tracer-accessible pool sizes and of residence times of iron in th e different compartments in response to three states of iron-repletion induced by the dietary regim e.
Conclusions
This mathematical model presents a comprehensive physiological picture of mice under three differen t diets with varying iron contents. The quantitative results reflect systemic properties of iron me tabolism: dynamic closedness, hierarchy of time scales, switch-over response and dynamics of iron s torage in parenchymal organs. Therefore, we could assess which parameters will change under dietary perturbations and study in quantitative terms when those changes take place.
This model corresponds to the Iron Adequate condition - Mice